A KEGG ortholog group

[Functional classification]
  KEGG Orthology (KO) > Not Included in Pathway or Brite > Unclassified: signaling and cellular processes > Signaling proteins

This ortholog is reticulon-4 receptor-like 2.
KEGG ortholog K16661
Symbol: RTN4RL2, NGR2

[Genes in model organisms]
  Homo sapiens (human): RTN4RL2
  Mus musculus (house mouse): Rtn4rl2
  Rattus norvegicus (rat): Rtn4rl2
  Danio rerio (zebrafish): rtn4rl2a, rtn4rl2b

[References]
  Pignot V et al. Characterization of two novel proteins, NgRH1 and NgRH2, structurally and biochemically homologous to the Nogo-66 receptor. J Neurochem 85:717-28 (2003) doi:10.1046/j.1471-4159.2003.01710.x
  Borrie SC et al. The Nogo-66 receptor family in the intact and diseased CNS. Cell Tissue Res 349:105-17 (2012) doi:10.1007/s00441-012-1332-9
